Nup210 (MGI:MGI:1859555)
GO-CAM causal activity model. Organism: Mus musculus.

Other statements:
- Nup210 (located in nuclear envelope) [PMID 14697343]
- Nup210 (part of nuclear pore) [PMID 10469352]